RHEA:51640: (9Z,12Z)-octadecadienoate + O2 = (11R)-hydroperoxy-(9Z,12Z)-octadecadienoate

Left side:
- (9Z,12Z)-octadecadienoate [linoleate]: CHEBI:30245; formula C18H31O2, charge -1; SMILES CCCCC/C=C\C/C=C\CCCCCCCC(=O)[O-]
- O2 [dioxygen]: CHEBI:15379; formula O2, charge 0; SMILES O=O
Right side:
- (11R)-hydroperoxy-(9Z,12Z)-octadecadienoate [(11R)-11-hydroperoxylinoleate]: CHEBI:134248; formula C18H31O4, charge -1; SMILES CCCCC/C=C\[C@H](/C=C\CCCCCCCC(=O)[O-])OO
Reaction SMILES (left to right): CCCCC/C=C\C/C=C\CCCCCCCC(=O)[O-].O=O>>CCCCC/C=C\[C@H](/C=C\CCCCCCCC(=O)[O-])OO
Status: approved, chemically balanced.

Enzymes curated in Swiss-Prot (1 proteins, 1 organisms):
- Fusarium oxysporum (strain Fo5176) (Fusarium vascular wilt): FOXB_09004, Manganese lipoxygenase (F9FRH4; experimental; PMID:26113537)

Literature: PMID:26113537
